Organism: Homo sapiens
Type: enzyme
EC: 3.1.2.3, 3.1.2.2
Location: Cytoplasmic; Peroxisome
General function: Involved in thiolester hydrolase activity
Specific function: Acyl-CoA thioesterases are a group of enzymes that catalyze the hydrolysis of acyl-CoAs to the free fatty acid and coenzyme A (CoASH), providing the potential to regulate intracellular levels of acyl-CoAs, free fatty acids and CoASH (By similarity). Succinyl-CoA thioesterase that also hydrolyzes long chain saturated and unsaturated monocarboxylic acyl-CoAs.
Domains: BAAT_C (PF08840), Bile_Hydr_Trans (PF04775)

Reactions
reaction R01274 (experimental data)
reaction R08174 (experimental data)
reaction R08175 (experimental data)
reaction R08176 (experimental data)
reaction R08177 (experimental data)
reaction R08178 (experimental data)
reaction R08179 (experimental data)
reaction R08180 (experimental data)
reaction R08181 (experimental data)
reaction R08182 (experimental data)
reaction R08183 (experimental data)
Propionyl-CoA+Water = Long-chain fatty acid + Coenzyme A (experimental data; R09450)

Pathways
Biosynthesis of unsaturated fatty acids (map01040); Fatty acid elongation (map00062)

Associated metabolites
Palmityl-CoA; Heptadecanoyl CoA; Stearoyl-CoA; Eicosanoyl-CoA; Acetyl-CoA; Propionyl-CoA; Butyryl-CoA; Pentanoyl-CoA; Heptanoyl-CoA; Octanoyl-CoA; Nonanoyl-CoA; Decanoyl-CoA (n-C10:0CoA); Undecanoyl-CoA; Lauroyl-CoA; Tetracosanoyl-CoA; Crotonoyl-CoA; Glutaconyl-CoA; trans-2-Hexenoyl-CoA; (2E)-Octenoyl-CoA; (2E)-Decenoyl-CoA; (2E)-Tetradecenoyl-CoA; 3Z-dodecenoyl-CoA; (2E)-Dodecenoyl-CoA; Isobutyryl-CoA; 2-Methylhexanoyl-CoA; Isovaleryl-CoA; Pristanoyl-CoA; 2-Methylbutyryl-CoA; Acrylyl-CoA; (2E)-Hexadecenoyl-CoA; trans-Octadec-2-enoyl-CoA; Hexanoyl-CoA; Oleic acid; Palmitic acid; Linoleic acid; Stearic acid; Arachidonic acid; Linoleoyl-CoA; Oleoyl-CoA; alpha-Linolenic acid; Coenzyme A; Eicosapentaenoic acid; Water; Arachidic acid; Dihomo-gamma-linolenic acid; gamma-Linolenic acid; Alpha-Linolenoyl-CoA; Gamma-linolenoyl-CoA; Arachidonyl-CoA; (5Z,8Z,11Z,14Z,17Z)-Icosapentaenoyl-CoA; Cervonyl coenzyme A; Docosahexaenoic acid

Gene Ontology
Biological process: very long-chain fatty acid metabolic process; long-chain fatty acid metabolic process; dicarboxylic acid catabolic process; saturated monocarboxylic acid metabolic process; short-chain fatty acid metabolic process; unsaturated monocarboxylic acid metabolic process; succinyl-CoA metabolic process
Cellular component: peroxisome
Function: palmitoyl-coa hydrolase activity; acyl-coa thioesterase activity; coa hydrolase activity; thiolester hydrolase activity; hydrolase activity, acting on ester bonds; catalytic activity; hydrolase activity
Molecular function: acyl-CoA hydrolase activity; palmitoyl-CoA hydrolase activity; carboxylesterase activity; succinyl-CoA hydrolase activity
Process: primary metabolic process; metabolic process; cellular metabolic process; acyl-coa metabolic process; coenzyme metabolic process; primary metabolism; lipid metabolism; cofactor metabolic process; lipid metabolic process; metabolism; physiological process

References
PMID 14702039, PMID 15489334, PMID 16940157, PMID 12477932

Protein: Acyl-coenzyme A thioesterase 4 (gene ACOT4, UniProt Q8N9L9, HMDBP01048, locus 14q24.3); also called Acyl-CoA thioesterase 4, PTE-2b, PTE-Ib, Peroxisomal acyl coenzyme A thioester hydrolase Ib, Peroxisomal long-chain acyl-CoA thioesterase Ib